cul2 (ZFIN:ZDB-GENE-030131-8032)
Organism: Danio rerio
Type: Gene Ontology causal activity model

Annotated activities:
- cul2 acts causally upstream of or within chordate embryonic development [mutant phenotype: PMID 18372249]
- cul2 acts causally upstream of or within vasculature development [mutant phenotype: PMID 18372249]